CLD1 (Cardiolipin-specific deacylase 1, mitochondrial, P53264), Saccharomyces cerevisiae S288c

Lipid metabolism enzyme curated in SwissLipids (SLP:000000063). Curated reactions: 1.

- a cardiolipin + H2O => H+ + a monolysocardiolipin + Fatty acids [RHEA:32936]